Target: ALG10B
Organism: Homo sapiens
Identifier: Q5I7T1
Protein name: Dol-P-Glc:Glc(2)Man(9)GlcNAc(2)-PP-Dol alpha-1,2-glucosyltransferase B

Regulation collected from pathway and interaction resources:
- AR (Androgen receptor) regulates transcription of ALG10B [HTRIdb; PMID 20610535]
- FOXP3 (Forkhead box protein P3) regulates transcription of ALG10B [HTRIdb; PMID 20554955]

Intercellular roles and location: intracellular, transmembrane